Pathway figure: A Spectrum of CodY Activities Drives Metabolic Reorganization and Virulence Gene Expression in Staphylococcus aureus
Paper: A Spectrum of CodY Activities Drives Metabolic Reorganization and Virulence Gene Expression in Staphylococcus aureus. Nicholas R. Waters, et al. Mol Microbiol. ;101(3):495-514. PMC5007081, F4

Caption: A. S. aureus strains were cultivated exponentially in TSB medium and sampled at OD600~0.5-0.6. Changes in relative intracellular abundance of selected amino acids and biosynthetic intermediates are shown and plotted on a log2 scale relative to UAMS-1. Mean intracellular metabolite abundances are >1.5-fold altered in the codY null mutant relative to UAMS-1 as judged by a Mann-Whitney U test (p < 0.05) and across all six strains as judged by Cuzick’s test for trend (p < 0.01) (). Complete data and statistical analysis can be found in . B. Lysine, methionine and threonine are derived from aspartate and are collectively known as the aspartate family of amino acids. Pyruvate serves as a precursor for both lysine and ILV synthesis. The pathway bifurcates at aspartate semialdehyde. Differential expression in the codY null mutant suggests increased flux through this pathway. o-acetyl-HS, o-acetyl homoserine; HS, homoserine; HS-P, homoserine-phosphate.
